Pyridoxine 5'-phosphate biosynthesis in Pseudoalteromonas atlantica (strain T6c / ATCC BAA-1087)

Class: Cofactor biosynthesis

Sub-pathway: pyridoxine 5'-phosphate from D-erythrose 4-phosphate
Step 1 of 5: D-erythrose-4-phosphate dehydrogenase, gene epd (Patl_3329), UniProt Q15QK3, EC 1.2.1.72
  D-erythrose 4-phosphate + NAD(+) + H2O = 4-phospho-D-erythronate + NADH + 2 H(+) [RHEA:12056]
  Location: Cytoplasm
  Evidence for the pathway: by sequence model
Step 2 of 5: Erythronate-4-phosphate dehydrogenase, gene pdxB (Patl_3364), UniProt Q15QG8, EC 1.1.1.290
  4-phospho-D-erythronate + NAD(+) = (R)-3-hydroxy-2-oxo-4-phosphooxybutanoate + NADH + H(+) [RHEA:18829]
  Location: Cytoplasm
  Function: Catalyzes the oxidation of erythronate-4-phosphate to 3-hydroxy-2-oxo-4-phosphonooxybutanoate.
  Evidence for the pathway: by sequence model
Step 4 of 5: 4-hydroxythreonine-4-phosphate dehydrogenase, gene pdxA (Patl_3420), UniProt Q15QB2, EC 1.1.1.262
  4-(phosphooxy)-L-threonine + NAD(+) = 3-amino-2-oxopropyl phosphate + CO2 + NADH [RHEA:32275]
  Cofactors: Zn(2+), Mg(2+), Co(2+)
  Location: Cytoplasm
  Evidence for the pathway: by sequence model
